NFU1 (SGD:S000001523)
GO-CAM causal activity model. Organism: Saccharomyces cerevisiae S288C.

Annotated activities:
- NFU1 acts in iron-sulfur cluster assembly [mutant phenotype: PMID 10468587]
- NFU1 acts in iron-sulfur cluster assembly (input BIO2) [mutant phenotype: PMID 12065597]
- NFU1 acts in [4Fe-4S] cluster assembly [genetic interaction, mutant phenotype, physical interaction: PMID 27532773]
- NFU1 has no recorded molecular function [no data found: GO_REF:0000015]
Other statements:
- NFU1 (located in mitochondrial matrix) [direct assay: PMID 10468587]
- NFU1 (located in mitochondrion) [high throughput direct assay: PMID 24769239]